translocation protein in type III secretion (pscQ, PA1694)

Organism: Pseudomonas aeruginosa PAO1
Location: Unknown
General function: protein secretion by the type III secretion system, protein secretion, protein secretion by the type III secretion system